Organism: Shigella flexneri

Member: 3-phenylpropionate-dihydrodiol/cinnamic acid-dihydrodiol dehydrogenase, gene hcaB (SF2588), UniProt Q83QJ8, EC 1.3.1.87
  3-(cis-5,6-dihydroxycyclohexa-1,3-dien-1-yl)propanoate + NAD(+) = 3-(2,3-dihydroxyphenyl)propanoate + NADH + H(+) [RHEA:25062]
  (2E)-3-(cis-5,6-dihydroxycyclohexa-1,3-dien-1-yl)prop-2-enoate + NAD(+) = (2E)-3-(2,3-dihydroxyphenyl)prop-2-enoate + NADH + H(+) [RHEA:25066]
  Function: Converts 3-phenylpropionate-dihydrodiol (PP-dihydrodiol) and cinnamic acid-dihydrodiol (CI-dihydrodiol) into 3-(2,3-dihydroxylphenyl)propanoic acid (DHPP) and 2,3-dihydroxicinnamic acid (DHCI), respectively.
  Evidence for the pathway: by sequence model
Member: 3-phenylpropionate/cinnamic acid dioxygenase ferredoxin subunit, gene hcaC (SF2587), UniProt P0ABW2
  Cofactors: [2Fe-2S] cluster
  Function: Part of the multicomponent 3-phenylpropionate dioxygenase, that converts 3-phenylpropionic acid (PP) and cinnamic acid (CI) into 3-phenylpropionate-dihydrodiol (PP-dihydrodiol) and cinnamic acid-dihydrodiol (CI-dihydrodiol), respectively. This protein seems to be a 2Fe-2S ferredoxin (By similarity).
Member: 3-phenylpropionate/cinnamic acid dioxygenase subunit alpha, gene hcaE (SF2585), UniProt Q83K39, EC 1.14.12.19
  3-phenylpropanoate + NADH + O2 + H(+) = 3-(cis-5,6-dihydroxycyclohexa-1,3-dien-1-yl)propanoate + NAD(+) [RHEA:20357]
  (E)-cinnamate + NADH + O2 + H(+) = (2E)-3-(cis-5,6-dihydroxycyclohexa-1,3-dien-1-yl)prop-2-enoate + NAD(+) [RHEA:25058]
  Cofactors: Fe cation, [2Fe-2S] cluster
  Function: Part of the multicomponent 3-phenylpropionate dioxygenase. Converts 3-phenylpropionic acid (PP) and cinnamic acid (CI) into 3-phenylpropionate-dihydrodiol (PP-dihydrodiol) and cinnamic acid-dihydrodiol (CI-dihydrodiol), respectively.
  Evidence for the pathway: by sequence model
Member: 3-phenylpropionate/cinnamic acid dioxygenase subunit beta, gene hcaF (SF2586), UniProt Q83K38, EC 1.14.12.19
  3-phenylpropanoate + NADH + O2 + H(+) = 3-(cis-5,6-dihydroxycyclohexa-1,3-dien-1-yl)propanoate + NAD(+) [RHEA:20357]
  (E)-cinnamate + NADH + O2 + H(+) = (2E)-3-(cis-5,6-dihydroxycyclohexa-1,3-dien-1-yl)prop-2-enoate + NAD(+) [RHEA:25058]
  Function: Part of the multicomponent 3-phenylpropionate dioxygenase. Converts 3-phenylpropionic acid (PP) and cinnamic acid (CI) into 3-phenylpropionate-dihydrodiol (PP-dihydrodiol) and cinnamic acid-dihydrodiol (CI-dihydrodiol), respectively.
  Evidence for the pathway: by sequence model

Pathway: 3-phenylpropanoate degradation (aromatic compound metabolism) in Shigella flexneri.
